2,3',4,4',5-pentachlorobiphenyl
Oncorhynchus mykiss, Comparative Toxicogenomics Database, MeSH C070055

2,3',4,4',5-pentachlorobiphenyl results in increased expression of protein:
- CYP1A1 (PMID 1907123)
